Relations of Homo sapiens DEFB4A in Comparative Toxicogenomics Database, through Pathway Commons
Pathway Commons computed the links between genes from records about chemicals. Many just mean that two genes share a chemical or a treatment in the cited papers.

DEFB4A has its expression controlled by IL1B; INS [PMID 28628672]; PKM [PMID 24894820].
DEFB4A is affected by 17beta-estradiol [PMID 19819163]; 3-isobutyl-1-methyl-7H-xanthine [PMID 28628672]; 4,4'-sulfonyldiphenol [PMID 28628672]; Arsenic [PMID 24675094]; CGP 52608 [PMID 28238834]; N-acetyl-L-cysteine [PMID 22385246]; SB-202190 [PMID 24894820]; acrolein [PMID 18201443]; cadmium atom [PMID 35301059]; ceftaroline [PMID 27397760, 28720485]; dexamethasone [PMID 28628672]; glutathione [PMID 22385246]; ibuprofen [PMID 17070997]; indometacin [PMID 28628672]; lipopolysaccharide [PMID 15893496, 19819163, 22000456]; nickel atom [PMID 25583101]; peptidoglycan [PMID 15893496]; phorbol 13-acetate 12-myristate [PMID 28720485]; poly(I:C) [PMID 17669408]; progesterone [PMID 19819163]; rofecoxib [PMID 17070997]; zoledronic acid [PMID 24714768].
DEFB4A is in a complex with RORA.